One carbon pool by folate in Papiliotrema laurentii
Subsystem of papla-GEM, a genome-scale metabolic model of Papiliotrema laurentii. It holds 18 reactions and 13 genes.

1. glycine-cleavage complex (lipoamide) (r_0505), EC 1.2.4.2, 1.4.4.2, 1.8.1.4, 2.1.2.10, 2.3.1.61
   dihydrolipoamide + NAD => H+ + lipoamide + NADH  (mitochondrion)
   Genes: (PAPLA_03685 and PAPLA_02484 and PAPLA_01932) or PAPLA_03721 or (PAPLA_03685 and PAPLA_02484 and PAPLA_01932) or PAPLA_03721 or PAPLA_01932 or PAPLA_03721

2. dihydrofolate reductase (r_0345), EC 1.5.1.3
   dihydrofolic acid + H+ + NADPH => NADP(+) + THF  (mitochondrion)

3. methylenetetrahydrofolate dehydrogenase (NADP) (r_0733), EC 1.5.1.5, 3.5.4.9, 6.3.4.3
   5,10-methylenetetrahydrofolate + NADP(+) <=> 5,10-methenyl-THF + NADPH  (mitochondrion)
   Genes: PAPLA_00443

4. methenyltetrahydrifikate cyclohydrolase (r_0724), EC 1.5.1.5, 3.5.4.9, 6.3.4.3
   5,10-methenyl-THF + H2O <=> 10-formyl-THF + H+  (mitochondrion)
   Genes: PAPLA_00443

5. formate-tetrahydrofolate ligase (r_0447), EC 1.5.1.5, 3.5.4.9, 6.3.4.3
   ATP + formate + THF <=> 10-formyl-THF + ADP + phosphate  (mitochondrion)
   Genes: PAPLA_00443

6. tetrahydrofolate aminomethyltransferase (r_1030), EC 1.4.4.2, 1.8.1.4, 2.1.2.10
   5,10-methenyl-THF + H2O => 5-formyltetrahydrofolic acid + H+  (mitochondrion)
   Genes: PAPLA_06127 and PAPLA_02484 and PAPLA_00539

7. glycine hydroxymethyltransferase (r_0503), EC 2.1.2.1
   L-serine + THF <=> 5,10-methylenetetrahydrofolate + H2O + L-glycine  (mitochondrion)
   Genes: PAPLA_01106

8. 5,10-methylenetetrahydrofolate reductase (NADPH) (r_0080), EC 1.5.1.20
   5,10-methylenetetrahydrofolate + 2 H+ + NADPH => 5-methyltetrahydrofolate + NADP(+)  (cytoplasm)
   Genes: PAPLA_04325 or PAPLA_05344

9. methylenetetrahydrofolate dehydrogenase (NADP) (r_0732), EC 1.5.1.5, 3.5.4.9, 6.3.4.3
   5,10-methylenetetrahydrofolate + NADP(+) <=> 5,10-methenyl-THF + NADPH  (cytoplasm)
   Genes: PAPLA_00443

10. methenyltetrahydrofolate cyclohydrolase (r_0725), EC 1.5.1.5, 3.5.4.9, 6.3.4.3
   5,10-methenyl-THF + H2O <=> 10-formyl-THF + H+  (cytoplasm)
   Genes: PAPLA_00443

11. phosphoribosylaminoimidazolecarboxamide formyltransferase (r_0912), EC 2.1.2.3, 3.5.4.10
   10-formyl-THF + AICAR <=> phosphoribosyl-formamido-carboxamide + THF  (cytoplasm)
   Genes: PAPLA_05237

12. inosine monophosphate cyclohydrolase (r_0570), EC 2.1.2.3, 3.5.4.10
   phosphoribosyl-formamido-carboxamide <=> H2O + IMP  (cytoplasm)
   Genes: PAPLA_05237

13. formate-tetrahydrofolate ligase (r_0446), EC 1.5.1.5, 3.5.4.9, 6.3.4.3
   ATP + formate + THF => 10-formyl-THF + ADP + phosphate  (cytoplasm)
   Genes: PAPLA_00443

14. glycinamide ribotide transformylase (r_0499), EC 2.1.2.2
   10-formyl-THF + 5-phospho-ribosyl-glycineamide => 5'-phosphoribosyl-N-formylglycineamide + H+ + THF  (cytoplasm)

15. glycine hydroxymethyltransferase (r_0502), EC 2.1.2.1
   L-serine + THF <=> 5,10-methylenetetrahydrofolate + H2O + L-glycine  (cytoplasm)
   Genes: PAPLA_01106

16. methylenetetrahydrofolate dehydrogenase (NAD) (r_0731), EC 1.5.1.15
   5,10-methylenetetrahydrofolate + NAD => 5,10-methenyl-THF + NADH  (cytoplasm)
   Genes: PAPLA_05762

17. thymidylate synthase (r_1045), EC 2.1.1.45
   5,10-methylenetetrahydrofolate + dUMP => dihydrofolic acid + dTMP  (cytoplasm)
   Genes: PAPLA_01200

18. dihydrofolate reductase (r_0344), EC 1.5.1.3
   dihydrofolic acid + H+ + NADPH => NADP(+) + THF  (cytoplasm)